Organism: Homo sapiens

Regulation collected from pathway and interaction resources:
1. MAPK3 (Mitogen-activated protein kinase 3) acts on [this gene product] [HPRD, PhosphoPoint, PhosphoSite, iPTMnet, phosphoELM; PMID 8152805]
2. SPI1 (Transcription factor PU.1) induces transcription of [this gene product] [SIGNOR; PMID 24086757]
3. Phosphorylation at Ser100 by MAPK3 [HPRD, PhosphoSite, phosphoELM]
4. Binding partners, no direction known: GRB2 [DOMINO, SPIKE; PMID 17474147]; LMO2 [HINT, HPRD; PMID 7957052]; TCF4 [HINT, IntAct; PMID 33961781, 9242638, 25416956]

Intercellular roles and location: intracellular

Target: TAL2
Identifier: Q16559
Protein name: T-cell acute lymphocytic leukemia protein 2